Trinitrotoluene
Mytilus, Comparative Toxicogenomics Database, MeSH D014303

Trinitrotoluene results in increased expression of mRNA:
- CBR1 (PMID 33094350)
